Class: enzyme

Members:
- protein kinase N1: PKN1 (protein kinase N1)
- protein kinase N2: PKN2 (protein kinase N2)
- protein kinase N3: PKN3 (protein kinase N3)

Target family: Protein kinase N (PKN) family